Reaction: ATP + Coenzyme A + 3,4-Dihydroxy-trans-cinnamate <-> Diphosphate + AMP + Caffeoyl-CoA (SABIO-RK)

Arabidopsis thaliana: 4-coumarate---CoA ligase (EC 6.2.1.12), 4CL1 (Q42524). Source: Three 4-coumarate:coenzyme A ligases in Arabidopsis thaliana represent two evolutionarily divergent classes in angiosperms (PMID 10417722).
  - Coenzyme A + ATP + 3,4-Dihydroxy-trans-cinnamate => Caffeoyl-CoA + Diphosphate + AMP; rate law Michaelis-Menten; recombinant; pH 7.8, 22 °C; concentration(3,4-Dihydroxy-trans-cinnamate) 5e-06 to 0.0008 M, Km(3,4-Dihydroxy-trans-cinnamate) 1.1e-05 M, Vmax 3e-10 katal l^-1
Arabidopsis thaliana: 4-coumarate---CoA ligase (EC 6.2.1.12), 4CL2 (Q9S725). Source: Three 4-coumarate:coenzyme A ligases in Arabidopsis thaliana represent two evolutionarily divergent classes in angiosperms (PMID 10417722).
  - 3,4-Dihydroxy-trans-cinnamate + ATP + Coenzyme A => AMP + Diphosphate + Caffeoyl-CoA; rate law Michaelis-Menten; recombinant; pH 7.8, 22 °C; concentration(3,4-Dihydroxy-trans-cinnamate) 5e-06 to 0.0008 M, Km(3,4-Dihydroxy-trans-cinnamate) 2e-05 M, Vmax 2.1e-10 katal l^-1
Arabidopsis thaliana: 4-coumarate---CoA ligase (EC 6.2.1.12), 4CL2 (Q9S725). Source: Identification of the substrate specificity-conferring amino acid residues of 4-coumarate:coenzyme A ligase allows the rational design of mutant enzymes with new catalytic properties (PMID 11323416).
  - ATP + 3,4-Dihydroxy-trans-cinnamate + Coenzyme A => Caffeoyl-CoA + Diphosphate + AMP; rate law Michaelis-Menten; recombinant; pH 7.8; concentration(3,4-Dihydroxy-trans-cinnamate) 0.0002 M, concentration(Coenzyme A) 0.0003 M, Vmax 1.58e-07 ± 9e-09 katal g^-1, concentration(ATP) 0.0055 M, specific enz. activity 1.44e-07 ± 8e-09 katal g^-1, Km(3,4-Dihydroxy-trans-cinnamate) 2.4e-05 ± 1.5e-06 M
  - 3,4-Dihydroxy-trans-cinnamate + Coenzyme A + ATP => Diphosphate + AMP + Caffeoyl-CoA
  - ATP + Coenzyme A + 3,4-Dihydroxy-trans-cinnamate => Caffeoyl-CoA + Diphosphate + AMP
  - Coenzyme A + 3,4-Dihydroxy-trans-cinnamate + ATP => Caffeoyl-CoA + Diphosphate + AMP
  - 3,4-Dihydroxy-trans-cinnamate + Coenzyme A + ATP => Caffeoyl-CoA + AMP + Diphosphate
  - 3,4-Dihydroxy-trans-cinnamate + Coenzyme A + ATP => Diphosphate + Caffeoyl-CoA + AMP
  - ATP + Coenzyme A + 3,4-Dihydroxy-trans-cinnamate => Diphosphate + AMP + Caffeoyl-CoA
  - ATP + Coenzyme A + 3,4-Dihydroxy-trans-cinnamate => Caffeoyl-CoA + AMP + Diphosphate
  - 3,4-Dihydroxy-trans-cinnamate + ATP + Coenzyme A => AMP + Diphosphate + Caffeoyl-CoA
  - ATP + 3,4-Dihydroxy-trans-cinnamate + Coenzyme A => AMP + Diphosphate + Caffeoyl-CoA
  - Coenzyme A + 3,4-Dihydroxy-trans-cinnamate + ATP => Diphosphate + Caffeoyl-CoA + AMP
  - Coenzyme A + ATP + 3,4-Dihydroxy-trans-cinnamate => Diphosphate + AMP + Caffeoyl-CoA
Arabidopsis thaliana: 4-coumarate---CoA ligase (EC 6.2.1.12), 4CL3 (Q9S777). Source: Three 4-coumarate:coenzyme A ligases in Arabidopsis thaliana represent two evolutionarily divergent classes in angiosperms (PMID 10417722).
  - 3,4-Dihydroxy-trans-cinnamate + ATP + Coenzyme A => Diphosphate + AMP + Caffeoyl-CoA; rate law Michaelis-Menten; recombinant; pH 7.8, 22 °C; Vmax 2.4e-10 katal l^-1, Km(3,4-Dihydroxy-trans-cinnamate) 0.000374 M, concentration(3,4-Dihydroxy-trans-cinnamate) 5e-06 to 0.0008 M